Possible Homo sapiens genes, matched automatically to the figure's text: BECN1, IL18, IL1B, NLRC4

Caption: Model proposing how inflammasome components coordinate autophagy and pyroptosis as macrophage responses to infection. The following working model interprets cellular microbiology data presented here in the context of the current NLR literature cited in Discussion. (A) In resting macrophages, NLRC4 is complexed with autophagy component Beclin-1/Atg6, inhibiting autophagy. (B) In response to low levels of contamination, flagellin-bound NAIP5 recruits NLRC4 to a complex with pro-caspase-1 protein, derepressing autophagy, a cytoprotective disposal pathway. (C) When the capacity of autophagy to eliminate cytosolic contaminants is exceeded, an increase in the number and/or stability of inflammasome complexes activates sufficient caspase-1 to orchestrate pyroptosis, a programmed cell death that eliminates the pathogen’s protected niche while initiating an inflammatory response.
Paper: Inflammasome Components Coordinate Autophagy and Pyroptosis as Macrophage Responses to Infection. Brenda G. Byrne, et al. mBio. 2013 Jan-Feb;4(1):e00620-12. PMC3573666, FIG 6
Pathway figure: Model proposing how inflammasome components coordinate autophagy and pyroptosis as macrophage responses to infection
